RHEA:31287: propanoyl-CoA + oxidized [electron-transfer flavoprotein] + H(+) = acryloyl-CoA + reduced [electron-transfer flavoprotein]

Left side:
- propanoyl-CoA [propionyl-CoA(4−)]: CHEBI:57392; formula C24H36N7O17P3S, charge -4; SMILES CCC(=O)SCCNC(=O)CCNC(=O)[C@H](O)C(C)(C)COP(=O)([O-])OP(=O)([O-])OC[C@H]1O[C@@H](n2cnc3c(N)ncnc32)[C@H](O)[C@@H]1OP(=O)([O-])[O-]
- oxidized [electron-transfer flavoprotein]: GENERIC:10685; reactive part FAD (CHEBI:57692)
- H(+) [hydron]: CHEBI:15378; formula H, charge 1; SMILES [H+]
Right side:
- acryloyl-CoA [acryloyl-CoA(4−)]: CHEBI:57367; formula C24H34N7O17P3S, charge -4; SMILES C=CC(=O)SCCNC(=O)CCNC(=O)[C@H](O)C(C)(C)COP(=O)([O-])OP(=O)([O-])OC[C@H]1O[C@@H](n2cnc3c(N)ncnc32)[C@H](O)[C@@H]1OP(=O)([O-])[O-]
- reduced [electron-transfer flavoprotein]: GENERIC:10686; reactive part FADH2 (CHEBI:58307)
Reaction SMILES (left to right): CCC(=O)SCCNC(=O)CCNC(=O)[C@H](O)C(C)(C)COP(=O)([O-])OP(=O)([O-])OC[C@H]1O[C@@H](N2C=NC3=C2N=CN=C3N)[C@H](O)[C@@H]1OP(=O)([O-])[O-].CC1=CC2=C(C=C1C)N(C[C@H](O)[C@H](O)[C@H](O)COP(=O)([O-])OP(=O)([O-])OC[C@H]1O[C@@H](N3C=NC4=C3N=CN=C4N)[C@H](O)[C@@H]1O)C1=NC(=O)[N-]C(=O)C1=N2.[H+]>>C=CC(=O)SCCNC(=O)CCNC(=O)[C@H](O)C(C)(C)COP(=O)([O-])OP(=O)([O-])OC[C@H]1O[C@@H](N2C=NC3=C2N=CN=C3N)[C@H](O)[C@@H]1OP(=O)([O-])[O-].CC1=CC2=C(C=C1C)N(C[C@H](O)[C@H](O)[C@H](O)COP(=O)([O-])OP(=O)([O-])OC[C@H]1O[C@@H](N3C=NC4=C3N=CN=C4N)[C@H](O)[C@@H]1O)C1=C(N2)C(=O)NC(=O)N1
Status: approved, chemically balanced.
Gene Ontology function: GO:0016937 short-chain fatty acyl-CoA dehydrogenase activity
Cross-references: MetaCyc PROPCOASYN-RXN; KEGG R04432
Specific form of: a short-chain 2,3-saturated fatty acyl-CoA + oxidized [electron-transfer flavoprotein] + H(+) = a short-chain (2E)-enoyl-CoA + reduced [electron-transfer flavoprotein] (RHEA:47196)

Enzymes curated in Swiss-Prot (4 proteins, 4 organisms):
- Homo sapiens (Human): ACAD8, Isobutyryl-CoA dehydrogenase, mitochondrial (Q9UKU7; physiological direction left-to-right; experimental; PMID:12359132)
- Bos taurus (Bovine): ACAD8, Isobutyryl-CoA dehydrogenase, mitochondrial (Q0NXR6; physiological direction left-to-right; by similarity)
- Dictyostelium discoideum (Social amoeba): acad8, Isobutyryl-CoA dehydrogenase, mitochondrial (Q54IM8; physiological direction left-to-right; by similarity)
- Mus musculus (Mouse): Acad8, Isobutyryl-CoA dehydrogenase, mitochondrial (Q9D7B6; physiological direction left-to-right; by similarity)

Literature: PMID:12359132
